Condensation of Prophase Chromosomes

Organism: Homo sapiens
Source: Reactome R-HSA-2299718; GO: mitotic chromosome condensation (GO:0007076)

Parent pathway: Mitotic Prophase

In mitotic prophase, the action of the condensin II complex enables initial chromosome condensation.
The condensin II complex subunit NCAPD3 binds monomethylated histone H4 (H4K20me1), thereby associating with chromatin (Liu et al. 2010). Binding of the condensin II complex to chromatin is partially controlled by the presence of RB1 (Longworth et al. 2008).
Two mechanisms contribute to the accumulation of H4K20me1 at mitotic entry. First, the activity of SETD8 histone methyltransferase peaks at G2/M transition (Nishioka et al. 2002, Rice et al. 2002, Wu et al. 2010). Second, the complex of CDK1 and cyclin B1 (CDK1:CCNB1) phosphorylates PHF8 histone demethylase at the start of mitosis, removing it from chromatin (Liu et al. 2010).
Condensin II complex needs to be phosphorylated by the CDK1:CCNB1 complex, and then phosphorylated by PLK1, in order to efficiently condense prophase chromosomes (Abe et al. 2011).
References, PMID: 12086618, 21498573, 20622854, 18367646, 12208845, 20966048

Steps, following the curated links (steps without a link are placed after those that make their inputs):

Reaction 1: SETD8 monomethylates histone H4
SETD8 is a protein-lysine N-methyltransferase that monomethylates H4 histone to produce H4K20me1 (Nishioka et al. 2002, Wu et al. 2010). SETD8 levels peak at G2/M transition, and regulated SETD8 activity is required for normal cell cycle progression (Rice et al. 2002, Wu et al. 2010).
Inputs: SAM + PHF8:Nucleosome with H3K4me2/3
Outputs: SAH + PHF8:Nucleosome with H3K4me2/3:H4K20me1
Compartment: nucleoplasm
Catalysed by: SET8 (KMT5A), histone H4K20 methyltransferase activity
Where:
  SAM = S-adenosyl-L-methionine zwitterion
  PHF8:Nucleosome with H3K4me2/3 = complex of PHF8:Fe2+, Nucleosome with H3K4me2/3
  PHF8:Fe2+ = complex of PHF8, Fe2+
  PHF8 = any of PHF8-2, PHF8-1, PHF8-3
  Nucleosome with H3K4me2/3 = complex of 2 HIST1H4 (H4C1), 2 Histone H2B, 2 H3K4me2/3, 2 Histone H2A
  Histone H2B = any of HIST1H2BK, HIST3H2BB, HIST1H2BA (H2BC1), HIST1H2BC (H2BC4), HIST1H2BD (H2BC5), HIST1H2BL, HIST1H2BN, HIST1H2BM, HIST1H2BB (H2BC3), HIST1H2BH (H2BC9), HIST1H2BO, HIST2H2BE, HIST1H2BJ, H2BFS (H2BC12L)
  H3K4me2/3 = any of H3K4me2, H3K4me3
  H3K4me2 = any of Me2K5-HIST1H3A (H3C1), Me2K5-HIST2H3A (H3C15), Me2K5-H3F3A (H3-3A), Me2K5-HIST3H3 (H3-4)
  Me2K5-HIST1H3A (H3C1): with N6,N6-dimethyl-L-lysine at 5
  Me2K5-HIST2H3A (H3C15): with N6,N6-dimethyl-L-lysine at 5
  Me2K5-H3F3A (H3-3A): with N6,N6-dimethyl-L-lysine at 5
  Me2K5-HIST3H3 (H3-4): with N6,N6-dimethyl-L-lysine at 5
  H3K4me3 = any of Me3K5-HIST1H3A (H3C1), Me3K5-HIST2H3A (H3C15), Me3K5-H3F3A (H3-3A), Me3K5-HIST3H3 (H3-4)
  Me3K5-HIST1H3A (H3C1): with N6,N6,N6-trimethyl-L-lysine at 5
  Me3K5-HIST2H3A (H3C15): with N6,N6,N6-trimethyl-L-lysine at 5
  Me3K5-H3F3A (H3-3A): with N6,N6,N6-trimethyl-L-lysine at 5
  Me3K5-HIST3H3 (H3-4): with N6,N6,N6-trimethyl-L-lysine at 5
  Histone H2A = any of Histone H2A-Bbd (H2AB1), HIST1H2AB (H2AC4), HIST1H2AJ, HIST1H2AD (H2AC7), HIST1H2AC (H2AC6), HIST2H2AA3, HIST2H2AC, H2AFJ (H2AJ), H2AFV (H2AZ2), H2AFX (H2AX)
  SAH = S-adenosyl-L-homocysteine zwitterion
  PHF8:Nucleosome with H3K4me2/3:H4K20me1 = complex of PHF8:Fe2+, Nucleosome with H3K4me2/3:H4K20me1
  Nucleosome with H3K4me2/3:H4K20me1 = complex of 2 MeK21-HIST1H4 (H4C1), 2 Histone H2B, 2 H3K4me2/3, 2 Histone H2A
  MeK21-HIST1H4 (H4C1): with N6-methyl-L-lysine at 21
References, PMID: 12086618, 12208845, 20966048
Leads to: step 2, step 3

Reaction 2: CDK1 phosphorylates PHF8
Increased activity of CDK1:CCNB1 during the cell cycle promotes PHF8 dissociation from chromatin, while the inhibition of CDK activity promotes binding of PHF8 to chromatin during mitosis. CDK1:CCNB1 complex phosphorylates PHF8 in vitro on serine residues S33 and S84. Mutation of PHF8 phosphorylation sites impairs the dissociation of PHF8 from chromatin and the accumulation of H4K20me1 in prophase (Liu et al. 2010). Positions of CDK1-phosphorylated serine residues in PHF8, S33 and S84, are based on the sequence of PHF8 splicing isoform 2, which was used in the experiments of Liu et al. In PHF8 splicing isoforms 1 and 3, serine residues S69 and S120 are annotated as targets of CDK1-mediated phosphorylation.
Inputs: PHF8:Nucleosome with H3K4me2/3:H4K20me1 + 2 ATP
Outputs: 2 ADP + p-2S-PHF8:Fe2+ + Nucleosome with H3K4me2/3:H4K20me1
Compartment: nucleoplasm
Catalysed by: CCNB1:p-T161-CDK1, cyclin-dependent protein serine/threonine kinase activity (EC 2.7.11.22)
Where:
  p-2S-PHF8:Fe2+ = complex of Fe2+, p-2S-PHF8
  p-2S-PHF8 = any of p-S33,84-PHF8-2, p-S69,120-PHF8-1, p-S69,S120-PHF8-3
  p-S33,84-PHF8-2: with O-phospho-L-serine at 33, O-phospho-L-serine at 84
  p-S69,120-PHF8-1: with O-phospho-L-serine at 69, O-phospho-L-serine at 120
  p-S69,S120-PHF8-3: with O-phospho-L-serine at 69, O-phospho-L-serine at 120
  CCNB1:p-T161-CDK1 = complex of CCNB1, p-T161-CDK1
  p-T161-CDK1: with O-phospho-L-threonine at 161
References, PMID: 20622854
Follows, from another pathway: Dephosphorylation of nuclear Cyclin B1:phospho-Cdc2 (Thr 14, Tyr15) complexes by Cdc25 phosphatases (in Cyclin A/B1/B2 associated events during G2/M transition)
Leads to: step 5

Reaction 3: PHF8 demethylates histone H4K20me1
PHF8, a PHD and Jumonji C domain-containing protein, is recruited to chromatin by binding to dimethylated or trimethylated histone H3 - H3K4me2 and/or H3K4me3. PHF8 demethylates monomethylated histone H4, H4K20me1, a docking site for the condesin II complex (Liu et al. 2010).
Inputs: 2OG + PHF8:Nucleosome with H3K4me2/3:H4K20me1 + O2
Outputs: CO2 + CH2O + SUCCA + PHF8:Nucleosome with H3K4me2/3
Compartment: nucleoplasm
Catalysed by: PHF8:Nucleosome with H3K4me2/3:H4K20me1, histone H4K20 demethylase activity (active unit: PHF8:Fe2+)
Where:
  2OG = 2-oxoglutarate(2-)
  CH2O = formaldehyde
  SUCCA = succinate(2-)
References, PMID: 20622854

Reaction 4: RB1 binds condensin II
RB1 binds the condensin II complex through interaction with the NCAPD3 subunit of condensin II. This interaction is E2F independent and is important for targeting of the condensin II complex to chromatin (Longworth et al. 2008). RB1 may be particularly important for targeting of the condensin II complex to centromeres (Manning et al. 2010). RB1 deficient cells exhibit chromosome condensation defects and are prone to aneuploidy caused by aberrant chromosomal segregation. Therefore, tumor suppressor role of RB1 is based both on E2F-dependent control of G1/S transition, as well as on E2F-independent maintenance of genomic stability through regulation of mitotic chromosome condensation (Longworth et al. 20008, Coschi et al. 2010, Manning et al. 2010).
The role of RB1 in the maintenance of genomic stability is supported by studies of the childhood eye cancer retinoblastoma and its precursor, retinoma. Retinoma, a quiescent precursor of malignant retinoblastoma with functional loss of both RB1 alleles, is genomically unstable (Dimaras et al. 2008). Also, while the majority of retinoblastoma tumors are caused by the loss-of-function of the tumor suppressor gene RB1, ~2% of retinoblastoma tumors in unilaterally affected patients are initiated by a high level amplification of MYCN gene, in the presence of two functional, unmutated RB1 alleles. These tumors, with normal RB1 and amplified MYCN show a much lower level of genomic instability than retinoblastoma tumors with RB1 loss-of-function (Rushlow et al. 2013).
Inputs: Condensin II + RB1
Outputs: Condensin II:RB1
Compartment: nucleoplasm
Where:
  Condensin II = complex of SMC4, NCAPG2, NCAPD3, SMC2, NCAPH2
  Condensin II:RB1 = complex of Condensin II, RB1
References, PMID: 20551166, 18367646, 18211953, 20551165, 23498719
Leads to: step 5

Reaction 5: Condensin II complex binds H4K20me1-containing nucleosomes
Accumulation of monomethylated histone H4 (H4K20me1) is necessary for loading of the condensin II complex on chromatin. Condensin II binds H4K20me1 through HEAT repeats of two condensin II subunits, NCAPD3 and NCAPG2 (Liu et al. 2010). RB1 is required, at least partially, for the successful association of condensin II with chromatin (Longworth et al. 2008). The precise role of RB1 in condensin II loading and the connection, if any, between histone H4 monomethylation and RB1-facilitated loading of the condensin II complex on chromatin has not, however, been elucidated. RB1 family proteins are known to interact with H4K20 trimethylating enzymes Suv4-20h1 and Suv4-20h2 and promote H4K20 trimethylation at pericentric and telomeric heterochromatin (Gonzalo et al. 2005).
Inputs: Condensin II + Nucleosome with H3K4me2/3:H4K20me1
Outputs: Condensin II:Nucleosome with H4K20me1
Compartment: nucleoplasm
Positive regulators: Condensin II:RB1 (active unit: RB1)
Where:
  Condensin II:Nucleosome with H4K20me1 = complex of Condensin II, Nucleosome with H3K4me2/3:H4K20me1
References, PMID: 20622854, 18367646, 15750587
Leads to: step 6

Reaction 6: CDK1 phosphorylates condensin II subunit NCAPD3
Phosphorylation of the threonine residue T1415 of condensin II subunit NCAPD3 is required for chromosome condensation in prophase. In vivo, phosphorylation of NCAPD3 threonine residue T1415 is blocked when cells are treated with CDK1 inhibitors. In addition, it was shown that CDK1 in complex with cyclin B1 (CDK1:CCNB1) phosphorylates NCAPD3 at T1415 in vitro (Abe et al. 2011).
Inputs: Condensin II:Nucleosome with H4K20me1 + ATP
Outputs: ADP + Phosphorylated Condensin II:Nucleosome
Compartment: nucleoplasm
Catalysed by: CCNB1:p-T161-CDK1, cyclin-dependent protein serine/threonine kinase activity (EC 2.7.11.22)
Where:
  Phosphorylated Condensin II:Nucleosome = complex of Phosphorylated Condensin II, Nucleosome with H3K4me2/3:H4K20me1
  Phosphorylated Condensin II = complex of p-T1415-NCAPD3, SMC4, NCAPG2, SMC2, NCAPH2
  p-T1415-NCAPD3: with O-phospho-L-threonine at 1415
References, PMID: 21498573
Follows, from another pathway: Dephosphorylation of nuclear Cyclin B1:phospho-Cdc2 (Thr 14, Tyr15) complexes by Cdc25 phosphatases (in Cyclin A/B1/B2 associated events during G2/M transition)
Leads to: step 7

Reaction 7: PLK1 binds phosphorylated condensin II complex
Phosphorylated threonine T1415 of NCAPD3 condensin II subunit serves as a docking site for PLK1 (Abe et al. 2011).
Inputs: Phosphorylated Condensin II:Nucleosome + p-T210-PLK1
Outputs: p-T210-PLK1:Phosphorylated Condensin II:Nucleosome
Compartment: nucleoplasm
Where:
  p-T210-PLK1: with O-phospho-L-threonine at 210
  p-T210-PLK1:Phosphorylated Condensin II:Nucleosome = complex of p-T210-PLK1, Nucleosome with H3K4me2/3:H4K20me1, Phosphorylated Condensin II
References, PMID: 21498573
Follows, from another pathway: Cytosolic PLK1 translocates to the nucleus (in Regulation of PLK1 Activity at G2/M Transition)
Leads to: step 8

Reaction 8: PLK1 hyperphosphorylates Condensin II complex
Once PLK1 is recruited to the chromatin-bound condensin II complex, it phosphorylates the NCAPD3 subunit of condensin II on serine residue S1419, and possibly other residues. In addition to phosphorylating NCAPD3, PLK1 phosphorylates other condensin II subunits, NCAPG2 and NCAPH2. However, the phosphorylation sites have not yet been determined. PLK1-mediated phosphorylation of the condensin II complex facilitates condensation of prophase chromosomes (Abe et al. 2011).
Inputs: p-T210-PLK1:Phosphorylated Condensin II:Nucleosome + ATP
Outputs: ADP + Hyperphosphorylated Condensin II:Nucleosome
Compartment: nucleoplasm
Catalysed by: p-T210-PLK1:Phosphorylated Condensin II:Nucleosome, protein serine/threonine kinase activity (active unit: p-T210-PLK1) (EC 2.7.11.-)
Where:
  Hyperphosphorylated Condensin II:Nucleosome = complex of Hyperphosphorylated Condensin II, p-T210-PLK1, Nucleosome with H3K4me2/3:H4K20me1
  Hyperphosphorylated Condensin II = complex of SMC4, p-NCAPG2, p-T1415,S1419-NCAPD3, SMC2, p-NCAPH2
  p-NCAPG2: with O-phospho-L-serine
  p-T1415,S1419-NCAPD3: with O-phospho-L-threonine at 1415, O-phospho-L-serine at 1419
  p-NCAPH2: with O-phospho-L-serine
References, PMID: 21498573
Leads to: step 9

Reaction 9: Condensin II-mediated condensation of prophase chromosomes
Condensation of chromosomes in prophase is mediated by chromatin-bound hyperphosphorylated condensin II complex.
Inputs: Interphase chromosomes
Outputs: Condensed prophase chromosomes
Compartment: nucleoplasm
Positive regulators: Hyperphosphorylated Condensin II:Nucleosome
References, PMID: 21498573, 18367646

Reaction 10: MCPH1 sequesters condensin II
MCPH1 (microcephalin) binds condensin II complex through direct interaction with NCAPG2 and possibly NCAPD3 condensin II subunits (Wood et al. 2008, Yamashita et al. 2011). MCPH1 binding sequesters condensin II by preventing loading of condensin II on chromatin. Simultaneous binding of MCPH1 to the SET oncogene may contribute to condensin II sequestering (Leung et al. 2011). Mutations in MCPH1 are a cause of microchephaly inhereted in an autosomally recessive manner. MCPH1 deficient cells show premature chromosome condensation (PCC) phenotype, with metaphase-like chromosomes apparent in prophase, before nuclear envelope breakdown (Wood et al. 2008).
Inputs: Condensin II + MCPH1 + SET
Outputs: Condensin II:MCPH1:SET
Compartment: nucleoplasm
Where:
  Condensin II:MCPH1:SET = complex of Condensin II, MCPH1, SET
References, PMID: 18718915, 21911480, 21515671

Members (42): CCNB1, CDK1, H2AB1, H2AC14, H2AC18, H2AC20, H2AC4, H2AC6, H2AC7, H2AJ, H2AX, H2AZ2, H2BC1, H2BC11, H2BC12, H2BC12L, H2BC13, H2BC14, H2BC15, H2BC17, H2BC21, H2BC26, H2BC3, H2BC4, H2BC5, H2BC9, H3-3A, H3-4, H3C1, H3C15, H4C1, KMT5A, MCPH1, NCAPD3, NCAPG2, NCAPH2, PHF8, PLK1, RB1, SET, SMC2, SMC4